Pathway figure: Autophagy and Metabolism in Normal and Malignant Hematopoiesis
Paper: Autophagy and Metabolism in Normal and Malignant Hematopoiesis. Ioanna E. Stergiou, et al. Int J Mol Sci. 2021 Aug;22(16):8540. PMC8395194, F3

Caption: Leukemic stem cell metabolism. Leukemic stem cells demonstrate a glycolytic metabolic profile, with the branching from the upper glycolysis pentose phosphate pathway (PPP) contributing to nucleotide synthesis. Fatty acid oxidation (FAO) provides acetyl-CoA, which supports the TCA cycle and is also used for lipid synthesis. Glutaminolysis supports oxidative metabolism and supplies nitrogen for protein and nucleotide synthesis. Acetyl-CoA: acetyl-coenzyme A, FAO: fatty acid oxidation, PPP: pentose phosphate pathway, TCA: tricarboxylic acid. Created with BioRender.com.
